Pathway figure: Zyflamend and NFKB pathway
Paper: Combination chemotherapy with Zyflamend reduced the acquired resistance of bladder cancer cells to cisplatin through inhibiting NFκB signaling pathway. Yanshi Xue, et al. Onco Targets Ther. 2018;11:4413-4429. PMC6072829, Figure 7
Possible Homo sapiens genes, matched automatically to the figure's text: UBC, CCND1, MMP9, MMP2

Caption: Illustration of anticancer effect of Zyflamend against NFκB pathway in UBC cells.Abbreviations: UBC, urinary bladder cancer; NFκB, nuclear factor kappaB.
